Transcription factor: MBD3 (methyl-CpG binding domain protein 3)
Species: Homo sapiens
Database: CollecTRI
Content: signed transcription factor to target gene interactions collected from curated and text-mined resources

Repressed targets (1):
- POU5F1 (POU class 5 homeobox 1): NTNU curated; PMID 17030610, 21608077
